Organism: Homo sapiens
Type: enzyme
EC: 3.4.19.12
Location: Nucleus; nucleoplasm
General function: Involved in ubiquitin thiolesterase activity
Specific function: Deubiquitinase involved in DNA damage response checkpoint and MYC proto-oncogene stability. Involved in DNA damage induced apoptosis by specifically deubiquitinating proteins of the DNA damage pathway such as CLSPN. Also involved in G2 DNA damage checkpoint, by deubiquitinating CLSPN, and preventing its degradation by the anaphase promoting complex/cyclosome (APC/C). In contrast, it does not deubiquitinate PLK1. Specifically deubiquitinates MYC in the nucleoplasm, leading to prevent MYC degradation by the proteasome:acts by specifically interacting with isoform 1 of FBXW7 (FBW7alpha) in the nucleoplasm and counteracting ubiquitination of MYC by the SCF(FBW7) complex. In contrast, it does not interact with isoform 4 of FBXW7 (FBW7gamma) in the nucleolus, allowing MYC degradation and explaining the selective MYC degradation in the nucleolus
Domains: UCH (PF00443)

Associated metabolites
Water

Gene Ontology
Function: ubiquitin thiolesterase activity; hydrolase activity, acting on ester bonds; thiolester hydrolase activity; hydrolase activity; catalytic activity
Process: metabolic process; macromolecule catabolic process; ubiquitin-dependent protein catabolic process; modification-dependent protein catabolic process; modification-dependent macromolecule catabolic process; cellular macromolecule catabolic process; catabolic process

References
PMID 17525332, PMID 16554811, PMID 10819331, PMID 18662541, PMID 17873522, PMID 17558397, PMID 11597335, PMID 16901786, PMID 20046830

Protein: Ubiquitin carboxyl-terminal hydrolase 28 (gene USP28, UniProt Q96RU2, HMDBP11577, locus 11q23); also called Deubiquitinating enzyme 28, Ubiquitin thiolesterase 28, Ubiquitin-specific-processing protease 28